EC 2.7.7.48: RNA-directed RNA polymerase (BRENDA) (part 16 of 17)
Reaction: nucleoside triphosphate + RNAn = diphosphate + RNAn+1

Protein in tobacco mosaic virus: i.e. TMV, is a type member of the tobamovirus family, clone TMV-KK1, cultivated on Nicotiana benthamiana and Nicotiana tabacum plants [Mansilla 2009]
Natural substrates and products in tobacco mosaic virus: comparison of necrotic lesions of wild-type and chimeric mutant virusses [Mansilla 2009]
Variants in tobacco mosaic virus: construction of several chimeras of a tobacco mosaic virus/oilseed rape mosaic virus RdRp chimeric mutant, the R-54k chimera consisting of a hybrid TMV-ORMV RdRp gene, and MP and CP genes of TMV, with an ORMV polymerase domain. Arabidopsis thaliana plants, RLD and Can-0 ecotypes, give nonuniform responses when inoculated with the chimeras [Mansilla 2009]
Cloning in tobacco mosaic virus: expression of recombinant enzyme chimeras by in vitro transcription [Mansilla 2009]
Names used in tobacco mosaic virus: RDRP [Mansilla 2009]; RNA-dependent RNA-polymerase [Mansilla 2009]

Protein in Solenopsis invicta virus 3: C1JCT1 (i.e. SINV-3, from a colony in the United States, DM isolate) [Valles 2009a]; D2JRZ3 (i.e. SINV-3, Argentinean isolate from the Santa Fe region of Argentina) [Valles 2009b]
Cloning in Solenopsis invicta virus 3: sequencing of the single positive-strand RNA, monopartite, bicistronic genome of SINV-3 ORF 1 encoding the RNA-dependent RNA polymerase, and a helicase and protease, phylogenetic analysis [Valles 2009a]; single positive-strand RNA sequence determination and analysis, sequence comparisons [Valles 2009b]
Names used in Solenopsis invicta virus 3: RDRP [Valles 2009a, Valles 2009b]; RNA-dependent RNA polymerase [Valles 2009a, Valles 2009b]

Protein in Influenza virus A/PR8: studied in [Honda 1990]
Substrates and products in Influenza virus A/PR8: nucleoside triphosphate + RNAn -> diphosphate + RNAn+1 [Honda 1990]
Subunits in Influenza virus A/PR8: trimer (3 * 250000, the enzyme is a heterocomplex composed of one each of the three P-proteins: PB1, PB2 and PA. Each of them shows a MW of 250000 Da in glycerol gradient centrifugation) [Honda 1990]
Molecular weight in Influenza virus A/PR8: the three P proteins, PB1, PB2, and PA sediment altogether with 250000 Da in glycerol gradient centrifugation [Honda 1990]; 250000 Da (3 * 250000, the enzyme is a heterocomplex composed of one each of the three P-proteins: PB1, PB2 and PA. Each of them shows a MW of 250000 Da in glycerol gradient centrifugation) [Honda 1990]

Protein in unidentified tobacco necrosis virus: Nicotiana tabacum plant infected with [Stussi-Garaud 1977]
Substrates and products in unidentified tobacco necrosis virus: nucleoside triphosphate + RNAn -> diphosphate + RNAn+1 (the enzyme is able to synthesize or finish full-length TNV-RNA on an endogenous template, the minus strand of TNV-RNA) [Stussi-Garaud 1977]
Metals and ions in unidentified tobacco necrosis virus: Mg2+ (the activity of the enzyme bound to membrane of infected Nicotiana tabacum is sharply increased with Mg2+ up to 10 mM and then levels off up to 50 mM) [Stussi-Garaud 1977]
pH range in unidentified tobacco necrosis virus: 7.3-8.9 [Stussi-Garaud 1977]
Temperature optimum in unidentified tobacco necrosis virus: 30 °C [Stussi-Garaud 1977]

Protein in Vigna unguiculata: infected with Cowpea mosaic virus. The host-encoded enzyme is strongly stimulated upon CPMV infection of cowpea leaves [Dorssers 1982]
Substrates and products in Vigna unguiculata: nucleoside triphosphate + RNAn -> diphosphate + RNAn+1 [Dorssers 1982]
Specific activity in Vigna unguiculata: 0.0057 µmol/min/mg [Dorssers 1982]
Molecular weight in Vigna unguiculata: 120000 Da (glycerol gradient centrifugation) [Dorssers 1982]
Stability in Vigna unguiculata: very dilute polymerase preparations lose significant amounts of activity upon freezing and thawing. Stability is obtained by adding bovine serum albumin, 0.1 mg/ml in 25% or 50% glycerol buffers at -20°C or -80°C [Dorssers 1982]

Protein in Escherichia coli: studied in [Kidmose 2010]
Subunits in Escherichia coli: Qbeta replicase is composed of the bacteriophage Qbeta catalytic beta-subunit as well as the Escherichia coli host translation elongation factors EF-Tu and EF-Ts [Kidmose 2010]
Crystal structure in Escherichia coli: structure of Qbeta replicase complex, to 2.5 A resolution. Qbeta replicase is composed of the bacteriophage Qbeta catalytic beta-subunit as well as the Escherichia coli host translation elongation factors EF-Tu and EF-Ts. The basic catalytic machinery in the viral subunit appears similar to other RNA-dependent RNA polymerases, while a C-terminal region of the beta-subunit engages in extensive interactions with EF-Tu and may contribute to the separation of the transient duplex formed between the template and the nascent product to allow exponential amplification of the phage genome [Kidmose 2010]
Cloning in Escherichia coli: expression in Escherichia coli [Kidmose 2010]
Organism in Escherichia coli: expressed in [Park 1999]

Protein in Classical swine fever virus: expression in Escherichia coli [Xiao 2003]
Substrates and products in Classical swine fever virus: nucleoside triphosphate + RNAn -> diphosphate + RNAn+1 [Xiao 2003]
Variants in Classical swine fever virus: truncated enzyme forms resulting from deletions of 24, 36, or amino acid residues at the C terminal have RNA-dependent RNA polymerase activity. Truncated enzyme with a deletion of 82 amino acid residues at the C terminal shows no RNA-dependent RNA polymerase activity. Template specificity of the enzyme is not strict wirth NS5B proteins truncated, suggesting that the C terminal of CSFV NS5B protein is involved in the template specificity of the enzyme [Xiao 2003]
Cloning in Classical swine fever virus: full-length enzyme and truncated enzyme forms resulting from deletions of 24, 36, 65 or 82 amino acid residues at the C terminal, with C-terminal hexahistidine tag, expression in Escherichia coli [Xiao 2003]
Purification in Classical swine fever virus: full-length enzyme and truncated enzyme forms resulting from deletions of 24, 36, 65 or 82 amino acid residues at the C terminal, with C-terminal hexahistidine tag [Xiao 2003]

Protein in Transmissible gastroenteritis virus: studied in [Zhou 2007]
Substrates and products in Transmissible gastroenteritis virus: nucleoside triphosphate + RNAn -> diphosphate + RNAn+1 [Zhou 2007]
Inhibitors (-) in Transmissible gastroenteritis virus: shRNAs expressing plasmids (pEGFP-U6/P1 and pEGFP-U6/P2) are capable of protecting cells against transmissible gastroenteritis virus invasion with very high specificity and efficiency against RdRp gene [Zhou 2007]
Names used in Transmissible gastroenteritis virus: RDRP [Zhou 2007]; RNA-dependent RNA polymerase [Zhou 2007]

Protein in Taura syndrome virus: i.e. TSV, isolated from tail muscle tissue of infected shrimp from shrimp farms in Texas in 2004, a member of the family Dicistroviridae [Dhar 2010]
Subunits in Taura syndrome virus: RdRp structure comparative analysis, overview [Dhar 2010]
Cloning in Taura syndrome virus: RdRp gene, nucleotide and amino acid sequence determination and analysis, TSV genome organization, the Texas isolate has significant structural differences from the Hawaii isolate due to point mutation(s) in the RdRp gene in residues L1622, N1673, K1769, S1994, overview [Dhar 2010]
Names used in Taura syndrome virus: RDRP [Dhar 2010]; RNA-dependent RNA polymerase [Dhar 2010]

Protein in Hendra henipavirus / Human respirovirus 3 / Mumps orthorubulavirus: studied in [Fuentes 2010]
Natural substrates and products in Hendra henipavirus / Human respirovirus 3 / Mumps orthorubulavirus: the enzyme consists of the phosphoprotein and the large protein, that are both essential for viral synthesis [Fuentes 2010]
Post-translational modification in Hendra henipavirus / Human respirovirus 3 / Mumps orthorubulavirus: phosphoprotein (the enzyme consists of the phosphoprotein and the large protein, phosphorylation of the phosphoprotein at the CKII sites is not required, while phosphorylation by host kinases AKT1 and PLK1 are critical for paramyxovirus RNA synthesis with a regulatory role) [Fuentes 2010]
Subunits in Hendra henipavirus / Human respirovirus 3 / Mumps orthorubulavirus: the enzyme consists of the phosphoprotein and the large protein, that are both essential for viral synthesis [Fuentes 2010]
Names used in Hendra henipavirus / Human respirovirus 3 / Mumps orthorubulavirus: RNA-dependent RNA polymerase [Fuentes 2010]

Protein in Phytophthora infestans RNA virus 1: i.e. PiRV-1, isolates MX980400 and MX980317 [Cai 2009]
Cloning in Phytophthora infestans RNA virus 1: RdRp, dsRNA sequence determination and analysis, genome structure and phylogenetic analysis, sequence comparisons [Cai 2009]
Names used in Phytophthora infestans RNA virus 1: the enzyme belongs to the supergroup I of RNA-dependent RNA polymerases [Cai 2009]; RDRP [Cai 2009]; RNA-dependent RNA polymerase [Cai 2009]

Protein in Saint Louis encephalitis virus: SLEV [Villordo 2009]
Natural substrates and products in Saint Louis encephalitis virus: NS5 is the largest and the most conserved of the flavivirus proteins. It contains an N-terminal methyl transferase domain and a C-terminal RdRp domain. The main enzymatic activity observed in extracts of infected cells with endogenous templates is the elongation of already initiated RNA synthesis [Villordo 2009]
Substrates and products in Saint Louis encephalitis virus: formation of an RNA-RNA complex between the 5' and 3' terminal nucleotides of the viral genome is necessary for polymerase activity, template specificity for a flavivirus RdRp, analysis and mechanism, overview. Viral protein NS5 has the ability to bind RNA with high affinity [Villordo 2009]
Source tissue in Saint Louis encephalitis virus: RdRp activity is associated with heavy cytoplasmic membrane fractions in the host cell [Villordo 2009]
Names used in Saint Louis encephalitis virus: RDRP [Villordo 2009]

Protein in Japanese encephalitis virus P20778: O90417 (polyprotein; a flavivirus) [Surana 2014]
Natural substrates and products in Japanese encephalitis virus P20778: flaviviral RNA-dependent RNA polymerases initiate replication of the single-stranded RNA genome in the absence of a primer. The template sequence 5'-CU-3' at the 3'-end of the flaviviral genome is highly conserved. Flaviviral RdRps require high concentrations of the second incoming nucleotide GTP to catalyze de novo template-dependent RNA synthesis. the conserved motif F of jRdRp occupies multiple conformations in absence of GTP. Motif F becomes ordered on GTP binding and occludes the nucleotide triphosphate entry tunnel [Surana 2014]; nucleoside triphosphate + RNAn -> diphosphate + RNAn+1 [Surana 2014]
Substrates and products in Japanese encephalitis virus P20778: ATP and GTP enzyme binding structures, detailed overview. The triphosphate moiety of GTP interacts with the side chains of basic residues from motif F (R460, K463, K471 and R474) and from motif E (R734 and R742) [Surana 2014]; nucleoside triphosphate + RNAn -> diphosphate + RNAn+1 (primer-free initiation assay with 13-nt RNA template, and ATP, CTP, FAM-UTP, and GTP, and additionally with a primer (5'-GUUCACACAGAUAAACUUCU-3') with a 6-FAM-labeled at the 5'-end in the primer extension assay) [Surana 2014]

Protein in Potato spindle tuber viroid: Potato spindle tuber viroid (PSTVd) RNA genome in Solanum lycopersicum [Wang 2016]
Natural substrates and products in Potato spindle tuber viroid: Potato spindle tuber viroid replication in the nucleoplasm generates (-)-PSTVd intermediates and (+)-PSTVd copies. The Nicotiana benthamiana canonical 9-zinc finger (ZF) transcription factor IIIA (TFIIIA-9ZF) as well as its variant TFIIIA-7ZF both interact with (+)-PSTVd, but only TFIIIA-7ZF interacts with (-)-PSTVd. TFIIIA-7ZF is found in the nucleoplasm and nucleolus, in contrast to the strictly nucleolar localization of TFIIIA-9ZF. The DNA-dependent RNA polymerase II interacts with the (+)- and (2)-PSTVd RNA in vivo [Wang 2016]
Activators (+) in Potato spindle tuber viroid: The Nicotiana benthamiana canonical 9-zinc finger (ZF) transcription factor IIIA (TFIIIA-9ZF) as well as its variant TFIIIA-7ZF both interact with (+)-PSTVd, but only TFIIIA-7ZF interacts with (-)-PSTVd. TFIIIA-7ZF is found in the nucleoplasm and nucleolus, in contrast to the strictly nucleolar localization of TFIIIA-9ZF. Overexpression of TFIIIA-7ZF enhances PSTVd replication in planta, the land plant-specific transcription factor directly enhances transcription of a pathogenic noncoding RNA template by DNA-dependent RNA polymerase II. TFIIIA-7ZF is a cellular transcription factor that acts in DdRP-catalyzed RNA-templated transcription, highlighting both the extraordinary evolutionary adaptation of viroids and the potential of DdRPs for a broader role in cellular processes. Subcellular localization of TFIIIA-7ZF and TFIIIA-9ZF in Nicotiana benthamiana leaves infected by PSTVd, overview [Wang 2016]
Function in Potato spindle tuber viroid: malfunction (suppression of Nicotiana benthamiana canonical 9-zinc finger transcription factor TFIIIA-7ZF reduces PSTVd replication, and overexpression of TFIIIA-7ZF enhances PSTVd replication in planta) [Wang 2016]; physiological function (the DNA-dependent RNA polymerase (DdRP) from Potato spindle tuber viroid (PSTVd) RNA genome in Solanum lycopersicum possesses RNA-dependent RNA polymerase activity. A land plant-specific transcription factor directly enhances transcription of a pathogenic noncoding RNA template by DNA-dependent RNA polymerase II) [Wang 2016]

Protein in Dengue virus type 4: studied in [BRENDA reference 760229]
Function in Dengue virus type 4: physiological function (Flavivirus replication occurs on the ER and is regulated by many mechanisms and factors. NS5, which consists of a C-terminal RNA-dependent RNA polymerase (RdRp) domain and an N-terminal methyltransferase domain, plays a pivotal role in genome replication and capping. The C-terminal RdRp domain acts as the polymerase for RNA synthesis and cooperates with diverse viral proteins to facilitate productive RNA proliferation within the replication complex. RdRp recognizes the initiation site of the genome via an RdRp-UTR interaction, the interaction between RdRp and NS3 promotes NTPase and helicase activity, and the interaction between the RdRp and the MTase is involved in new RNA synthesis. The RdRp is indispensable for flavivirus replication because of not only its own polymerase activity, but also its interactions with other viral proteins and RNAs, which leads to ex0ecient genomic RNA replication) [BRENDA reference 760229]
Names used in Dengue virus type 4: NS5 (consists of a C-terminal RNA-dependent RNA polymerase domain and an N-terminal methyltransferase domain) [BRENDA reference 760229]; RDRP [BRENDA reference 760229]; RNA-dependent RNA polymerase [BRENDA reference 760229]

Protein in dengue virus type I: studied in [BRENDA reference 760229]
Function in dengue virus type I: physiological function (Flavivirus replication occurs on the ER and is regulated by many mechanisms and factors. NS5, which consists of a C-terminal RNA-dependent RNA polymerase (RdRp) domain and an N-terminal methyltransferase domain, plays a pivotal role in genome replication and capping. The C-terminal RdRp domain acts as the polymerase for RNA synthesis and cooperates with diverse viral proteins to facilitate productive RNA proliferation within the replication complex. RdRp recognizes the initiation site of the genome via an RdRp-UTR interaction, the interaction between RdRp and NS3 promotes NTPase and helicase activity, and the interaction between the RdRp and the MTase is involved in new RNA synthesis. The RdRp is indispensable for flavivirus replication because of not only its own polymerase activity, but also its interactions with other viral proteins and RNAs, which leads to efficient genomic RNA replication) [BRENDA reference 760229]
Names used in dengue virus type I: NS5 (consists of a C-terminal RNA-dependent RNA polymerase domain and an N-terminal methyltransferase domain) [BRENDA reference 760229]; RDRP [BRENDA reference 760229]; RNA-dependent RNA polymerase [BRENDA reference 760229]

Protein in Japanese encephalitis virus JaOH0566: studied in [Yu 2007]
Natural substrates and products in Japanese encephalitis virus JaOH0566: nucleoside triphosphate + RNAn -> diphosphate + RNAn+1 (JEV NS5 protein can initiate RNA synthesis through a de novo initiation mechanism. JEV NS5 protein is more efficient in using negative-strand RNA templates, indicating that the JEV NS5 protein is involved in regulating the ratio of positive strand RNA to negative strand RNA) [Yu 2007]
Substrates and products in Japanese encephalitis virus JaOH0566: nucleoside triphosphate + RNAn -> diphosphate + RNAn+1 (JEV NS5 protein can initiate RNA synthesis through a de novo initiation mechanism. JEV NS5 protein is more efficient in using negative-strand RNA templates) [Yu 2007]; nucleoside triphosphate + RNAn -> diphosphate + RNAn+1 (uses JEV and dengue-2 virus 3' end plus- and minus-strand RNA templates, the incorporation of [32P]-UMP is much lower when using positive-strand RNA as template than when using negative-strand RNA - an almost 10fold difference in efficiency) [Yu 2007]

Protein in Sindbis virus: studied in [Thal 2007]
Natural substrates and products in Sindbis virus: nucleoside triphosphate + RNAn -> diphosphate + RNAn+1 (nsP4 possesses the RNA-dependent RNA polymerase activity required for the replication of the SIN genome and transcription of a subgenomic mRNA during infection) [Thal 2007]
Substrates and products in Sindbis virus: nucleoside triphosphate + RNAn -> diphosphate + RNAn+1 (in the absence of other viral proteins nsP4 is capable of copying SIN plus- and minus-strand templates, but does not transcribe subgenomic RNA. Mutations in the 3' conserved sequence element and poly(A) tail of the plus-strand template prevent nsP4-mediated de novo initiation of minus-strand RNA synthesis. nsP4-dependent terminal addition of nucleotides occurs on template RNA possessing certain mutations in the 3' conserved sequence element and polyadenylate tail. nsP4 is capable of minus-strand synthesis independent of the sequence at the 5' end of the template. An A-U rich sequence in the 3' conserved sequence element represents a binding site for a replicase component. Probably nsP4 plus-strand genomic RNA synthesis is dependent on the 3' end of the minus-strand template) [Thal 2007]
Names used in Sindbis virus: nsp4 [Thal 2007]

Protein in Chaetoceros socialis forma radians RNA virus 1: B9A8E0 (i.e. CsfrRNAV, from the cytosol of axenic clonal algal strain L-4 of the bloom-forming Chaetoceros socialis f. radians, isolated from surface water at the Itsukaichi fishing port in Hiroshima Bay, Japan) [Tomaru 2009]
Cloning in Chaetoceros socialis forma radians RNA virus 1: DNA and amino acid sequence determination and analysis, phylogenetic analysis based on the sequence of the RdRp whole domains, overview [Tomaru 2009]
Names used in Chaetoceros socialis forma radians RNA virus 1: RDRP [Tomaru 2009]; RNA-dependent RNA polymerase [Tomaru 2009]

Protein in Fusarium graminearum dsRNA mycovirus 4: D0TZ31 (i.e. FgV4, a dsRNA mycovirus from Fusarium graminearum strain DK4) [Yu 2009]
Cloning in Fusarium graminearum dsRNA mycovirus 4: RNA genome organization, nucleotide and amino acid sequence determination, segment FgV4 dsRNA-1 contains a single ORF, which has a conserved RdRp motif, phylogenetic analysis indicates that FgV4 forms a distinct clade with the family Partitiviridae [Yu 2009]
Names used in Fusarium graminearum dsRNA mycovirus 4: RDRP [Yu 2009]; RNA-dependent RNA polymerase [Yu 2009]

Protein in Fusarium graminearum dsRNA mycovirus-3: D0TZ30 (i.e. FgV3, a dsRNA mycovirus from Fusarium graminearum strain DK3) [Yu 2009]
Cloning in Fusarium graminearum dsRNA mycovirus-3: RNA genome organization, nucleotide and amino acid sequence determination, FgV3 is encoded in one of two geneome segments, phylogenetic analysis indicates that FgV3that FgV3 is closely related to members of the families Totiviriridae and Chrysoviridae, but is placed outside of their main clusters [Yu 2009]
Names used in Fusarium graminearum dsRNA mycovirus-3: RDRP [Yu 2009]; RNA-dependent RNA polymerase [Yu 2009]

Protein in Primula malacoides virus China/Mar2007: A8W7G1 (dsR1; i.e. PmV1, belongs to the genus Partitivirus, a plant-associated virus) [Li 2009]
Cloning in Primula malacoides virus China/Mar2007: PmV1 genome organization analysis, nucleotide and amino acid sequence determination and analysis of sequence dsR2, phylogenetic analysis, recombinant expression in Escherichia coli strain TG1 [Li 2009]
Names used in Primula malacoides virus China/Mar2007: RDRP [Li 2009]; RNA-dependent RNA polymerase [Li 2009]

Protein in Iris yellow spot virus: C0KQW8 (i.e. IYSV, belongs to the genus Tospovirus, family Bunyaviridae, transmitted by onion thrips, Thrips tabaci) [Bag 2009]
Cloning in Iris yellow spot virus: RdRp gene encoded in the large RNA segment that contains a single ORF, nucleotide and amino acid sequence determination, phylogenetic analysis [Bag 2009]
Names used in Iris yellow spot virus: RDRP [Bag 2009]; RNA-dependent RNA polymerase [Bag 2009]

Protein in influenza A virus Victoria/3/1975 H3N2: PA (P31343) (subunit P2; Victoria/3/1975, H3N2) [Dias 2009]
Natural substrates and products in influenza A virus Victoria/3/1975 H3N2: nucleoside triphosphate + RNAn -> diphosphate + RNAn+1 [Dias 2009]
Substrates and products in influenza A virus Victoria/3/1975 H3N2: the polymerase protein also harbors an intrinsic RNA and DNA endonuclease activity that cleaves host mRNAs during cap-snatching, inhibited by 2,4-dioxo-4-phenylbutanoic and activated by Mn2+, with the amino-terminal 209 residues of the PA subunit containing the endonuclease active site, structure-function analysis, overview [Dias 2009]; nucleoside triphosphate + RNAn -> diphosphate + RNAn+1 (various RNA substrates: Alu RNA, 110 nucleotides of the Alu domain of Pyrococcus horikoshii SRP RNA, Candida albicans tRNAAsn, U-rich RNA (59-GGCCAUCCUGU7 CCCU11CU19-39)29, ph-RNA of 81 nucleotides30, and short ph-RNA of 36 nucleotides comprising just the conserved 3' and 5' ends with a short linker and circular single stranded DNA) [Dias 2009]

Protein in Alternaria alternata virus 1: i.e. AaV-1, isolated from the mycelia of EGS 35-193 strain of Alternaria alternata [Aoki 2009]
Cloning in Alternaria alternata virus 1: RdRp, dsRNA 1 sequence determination and analysis via syntesis of the correspondant DNA sequences, phylogenetic analysis. Little single-stranded form of dsRNA 1 exists in the host Alternaria alternata, and most of the dsRNA 1 is present as genomic RNA rather than the replicative form of the ssRNA genome [Aoki 2009]
Names used in Alternaria alternata virus 1: RDRP [Aoki 2009]; RNA-dependent RNA polymerase [Aoki 2009]

Protein in Birnaviridae: studied in [Shatskaya 2013b]
Substrates and products in Birnaviridae: the conservative lysine residue K369 in motif D is a dynamic element whose position inside the polymerase molecule may determine the velocity of the enzymatic reaction [Shatskaya 2013b]
Function in Birnaviridae: viral enzymes contain unique structure elements on the N-terminus of the molecule that are not common for polymerases of other types. The element that is adjacent to the N-terminus of the subdomain fingers, and is therefore sometimes called the fingertips, interacts with the C-terminal subdomain (thumb), resulting in transformation of the catalytic cavity into the passthrough tunnel. Therefore, this structure is called a closed hand, in contrast to such structures as prokaryotic DNA polymerases or reverse transcriptase in which the catalytic cavity has the shape of an open trough, i.e. the fingers and thumb subdomains are distanced (the structure of an open hand), structural elements of viral rNA polymerases, overview. Formation of the active site by palm conservative elements, birnaviral RdRP contains a K+-binding site within its palm subdomain. In most known polymerases, the conservative elements are arranged in alphabetical order, but variants with non-canonical sequence in the primarystructure also exist. In this way the polymerases of birnaviruses and some insect viruses possess elements of the active site in the order: C-A-B-D-E-F. Motif F carries conservative basic lysine and arginine residues that may be involved in the binding of RNA polymerase of birnaviruses. In birnavirus polymerases a serine residue located in the fingers subdomain can be subjected to guanidylation that birnavirus RdRP requires for self-priming. The thumb subdomain of birnaviral RdRP is close in size to the latter and also consists of four alpha-helices and small beta-sheet, which interacts with two beta-strands of the palm subdomain. The C-terminal subdomains of birnaviral polymerase represents an extra, expanded region with several alpha-helices not assembled into compact structure, and interact with the thumb subdomain and fingertips [Shatskaya 2013b]
Names used in Birnaviridae: RDRP [Shatskaya 2013b]

Protein in Rabbit hemorrhagic disease virus V-351: ORF1 (P27411) (polyprotein; a calicivirus) [Urakova 2016]
Natural substrates and products in Rabbit hemorrhagic disease virus V-351: RHDV polyprotein cleavage product p58 is an active RNA-dependent RNA polymerase, that has no DNA-dependent RNA polymerase activity [Urakova 2016]; nucleoside triphosphate + RNAn -> diphosphate + RNAn+1 [Urakova 2016]
Substrates and products in Rabbit hemorrhagic disease virus V-351: rGTP + RNAn -> diphosphate + RNAn+1 [Urakova 2016]

References:
[Honda 1990] Honda, A.; Mukaigawa, J.; Yokoiyama, A.; Kato, A.; Ueda, S.; Nagata, K.; Krystal, M.; Nayak, D.P.; Ishihama, A. Purification and molecular structure of RNA polymerase from Influenza virus A/PR8 (1990), J. Biochem., 107, 624-628.
[Stussi-Garaud 1977] Stussi-Garaud, C.; Lemius, J.; Fraenkel-Conrat, H. RNA polymerase from Tobacco necrosis virus-infected and uninfected tobacco. II. Properties of the bound and soluble polymerases and the nature of their products (1977), Virology, 81, 224-236.
[Dorssers 1982] Dorssers, L.; Zabel, P.; van der Meer, J.; van Kammen, A. Purification of a host-encoded RNA-dependent RNA-polymerase from cowpea mosaic-virus-infected cowpea leaves (1982), Virology, 116, 236-249.
[Park 1999] Park, C.; Kee, Y.; Lee, J.; Oh, J.; Park, J.; Myung, H. Purification and characterization of recombinant Hepatitis C virus replicase (1999), J. Microbiol. Biotechnol., 9, 881-884.
[Xiao 2003] Xiao, M.; Wang, Y.; Chen, J.; Li, B. Characterization of RNA-dependent RNA polymerase activity of CSFV NS5B proteins expressed in Escherichia coli (2003), Virus Genes, 27, 67-74.
[Yu 2007] Yu, F.; Hasebe, F.; Inoue, S.; Mathenge, E.G.; Morita, K. Identification and characterization of RNA-dependent RNA polymerase activity in recombinant Japanese encephalitis virus NS5 protein (2007), Arch. Virol., 152, 1859-1869.
[Thal 2007] Thal, M.A.; Wasik, B.R.; Posto, J.; Hardy, R.W. Template requirements for recognition and copying by Sindbis virus RNA-dependent RNA polymerase (2007), Virology, 358, 221-232.
[Zhou 2007] Zhou, J.F.; Hua, X.G.; Cui, L.; Zhu, J.G.; Miao, D.N.; Zou, Y.; He, X.Z.; Su, W.G. Effective inhibition of porcine transmissible gastroenteritis virus replication in ST cells by shRNAs targeting RNA-dependent RNA polymerase gene (2007), Antiviral Res., 74, 36-42.
[Tomaru 2009] Tomaru, Y.; Takao, Y.; Suzuki, H.; Nagumo, T.; Nagasaki, K. Isolation and characterization of a single-stranded RNA virus infecting the bloom-forming diatom Chaetoceros socialis (2009), Appl. Environ. Microbiol., 75, 2375-2381.
[Yu 2009] Yu, J.; Kwon, S.J.; Lee, K.M.; Son, M.; Kim, K.H. Complete nucleotide sequence of double-stranded RNA viruses from Fusarium graminearum strain DK3 (2009), Arch. Virol., 154, 1855-1858.
[Li 2009] Li, L.; Tian, Q.; Du, Z.; Duns, G.J.; Chen, J. A novel double-stranded RNA virus detected in Primula malacoides is a plant-isolated partitivirus closely related to partitivirus infecting fungal species (2009), Arch. Virol., 154, 565-572.
[Bag 2009] Bag, S.; Druffel, K.L.; Pappu, H.R. Structure and genome organization of the large RNA of iris yellow spot virus (genus Tospovirus, family Bunyaviridae) (2009), Arch. Virol., 155, 275-279.
[Dhar 2010] Dhar, A.K.; Lakshman, D.K.; Amundsen, K.; Robles-Sikisaka, R.; Kaizer, K.N.; Roy, S.; Hasson, K.W.; Thomas Allnutt, F.C. Characterization of a Taura syndrome virus isolate originating from the 2004 Texas epizootic in cultured shrimp (2010), Arch. Virol., 155, 315-327.
[Fuentes 2010] Fuentes, S.M.; Sun, D.; Schmitt, A.P.; He, B. Phosphorylation of paramyxovirus phosphoprotein and its role in viral gene expression (2010), Future Microbiol., 5, 9-13.
[Mansilla 2009] Mansilla, C.; Sanchez, F.; Padgett, H.S.; Pogue, G.P.; Ponz, F. Chimeras between oilseed rape mosaic virus and tobacco mosaic virus highlight the relevant role of the tobamoviral RdRp as pathogenicity determinant in several hosts (2009), Mol. Plant Pathol., 10, 59-68.
[Dias 2009] Dias, A.; Bouvier, D.; Crepin, T.; McCarthy, A.A.; Hart, D.J.; Baudin, F.; Cusack, S.; Ruigrok, R.W. The cap-snatching endonuclease of influenza virus polymerase resides in the PA subunit (2009), Nature, 458, 914-918.
[Valles 2009a] Valles, S.M.; Hashimoto, Y. Isolation and characterization of Solenopsis invicta virus 3, a new positive-strand RNA virus infecting the red imported fire ant, Solenopsis invicta (2009), Virology, 388, 354-361.
[Cai 2009] Cai, G.; Myers, K.; Hillman, B.I.; Fry, W.E. A novel virus of the late blight pathogen, Phytophthora infestans, with two RNA segments and a supergroup 1 RNA-dependent RNA polymerase (2009), Virology, 392, 52-61.
[Valles 2009b] Valles, S.M.; Allen, C.; Varone, L.; Briano, J. Complete genome sequence of an Argentinean isolate of Solenopsis invicta virus 3 (2009), Virus Genes, 40, 293-297.
[Villordo 2009] Villordo, S.M.; Gamarnik, A.V. Genome cyclization as strategy for flavivirus RNA replication (2009), Virus Res., 139, 230-239.
[Aoki 2009] Aoki, N.; Moriyama, H.; Kodama, M.; Arie, T.; Teraoka, T.; Fukuhara, T. A novel mycovirus associated with four double-stranded RNAs affects host fungal growth in Alternaria alternata (2009), Virus Res., 140, 179-187.
[Kidmose 2010] Kidmose, R.T.; Vasiliev, N.N.; Chetverin, A.B.; Andersen, G.R.; Knudsen, C.R. Structure of the Qbeta replicase, an RNA-dependent RNA polymerase consisting of viral and host proteins (2010), Proc. Natl. Acad. Sci. USA, 107, 10884-10889.
[Shatskaya 2013b] Shatskaya, G.S.; Dmitrieva, T.M. Structural organization of viral RNA-dependent RNA polymerases (2013), Biochemistry (Moscow), 78, 231-235.
[Surana 2014] Surana, P.; Satchidanandam, V.; Nair, D.T. RNA-dependent RNA polymerase of Japanese encephalitis virus binds the initiator nucleotide GTP to form a mechanistically important pre-initiation state (2014), Nucleic Acids Res., 42, 2758-2773.
[Wang 2016] Wang, Y.; Qu, J.; Ji, S.; Wallace, A.J.; Wu, J.; Li, Y.; Gopalan, V.; Ding, B. A land plant-specific transcription factor directly enhances transcription of a pathogenic noncoding RNA template by DNA-dependent RNA polymerase II (2016), Plant Cell, 28, 1094-1107.
[Urakova 2016] Urakova, N.; Netzler, N.; Kelly, A.G.; Frese, M.; White, P.A.; Strive, T. Purification and biochemical characterisation of rabbit calicivirus RNA-dependent RNA polymerases and identification of non-nucleoside inhibitors (2016), Viruses, 8, 100.
[BRENDA reference 760229] BRENDA reference 760229